Rabson-Mendenhall syndrome
KEGG disease H00942
Category: Endocrine and metabolic disease

Rabson-Mendenhall syndrome (RMS) is a rare disorder involving severe insulin resistance due to mutations in the insulin receptor (INSR) gene. Obligatory symptoms are extreme hyperinsulinemia and profound insulin-resistance diabetes. Additional characteristics of RMS can include acanthosis nigricans, polycystic ovarian disease, hirsutism, precocity, pineal hyperplasia, and thick nails.

## Genes
* INSR (insulin receptor)

## Pathways
* Insulin resistance (hsa04931)
* Insulin signaling pathway (hsa04910)
* Regulation of lipolysis in adipocytes (hsa04923)

## Networks
* Hormone/cytokine signaling (nt06325)

## Classification
* Human diseases in ICD-11 classification > 05 Endocrine, nutritional or metabolic diseases > Endocrine diseases > Other disorders of glucose regulation or pancreatic internal secretion > 5A44  Insulin-resistance syndromes
* Pathway-based classification of diseases > Endocrine system > nt06325  Hormone/cytokine signaling

## Comment
* For leprechaunism, a disorder with INSR mutations, see H00719.

## Cross-references
* ICD-11: 5A44
* MeSH: D056731
* OMIM: 262190

## References
* Parveen BA and Sindhuja R. Rabson-Mendenhall syndrome. Int J Dermatol 47:839-41 (2008) PMID:18717867 [description]
* Jiang S et al. Functional characterization of insulin receptor gene mutations contributing to Rabson-Mendenhall syndrome - phenotypic heterogeneity of insulin receptor gene mutations. Endocr J 58:931-40 (2011) PMID:21869538 [INSR]
